EC 4.2.3.198: alpha-selinene synthase

Reaction catalysed:
- (2E,6E)-farnesyl diphosphate = alpha-selinene + diphosphate
Comments:
- The enzyme from the plant Ocimum basilicum (sweet basil) also produces beta-selinene while that from Liquidambar formosana (Formosan sweet gum) also produces traces of aromadendrene.
- Formerly EC 4.2.3.n11.
Class: Lyases (EC 4.-.-.-) > Carbon-oxygen lyases (EC 4.2.-.-) > Acting on phosphates (EC 4.2.3.-)
Rhea reactions: (2E,6E)-farnesyl diphosphate = (+)-beta-selinene + diphosphate (RHEA:29483); (2E,6E)-farnesyl diphosphate = alpha-selinene + diphosphate (RHEA:47052)
Cofactors recorded on its proteins: Mg(2+) (7), Mn(2+) (5), Ca(2+) (3), Ni(2+) (3), Co(2+) (3)
Pathways recorded on its proteins:
- Secondary metabolite biosynthesis; terpenoid biosynthesis (2)

Swiss-Prot proteins (8 in 5 organisms):
- Cyclocybe aegerita (Black poplar mushroom) (Agrocybe aegerita): Agr1 (A0A5Q0QRJ3), Agr8 (A0A5Q0QMX1)
- Dictyostelium purpureum (Slime mold): TPS12 (A0A385AJM6)
- Ocimum basilicum (Sweet basil): SES (Q5SBP7)
- Stereum hirsutum (strain FP-91666) (White-rot fungus): STEHIDRAFT_73029 (P9WEW2), STEHIDRAFT_64702 (P9WEW1), STEHIDRAFT_25180 (P9WEW0)
- Toona sinensis (Chinese mahogany) (Cedrela sinensis): TPS2 (I7H727)
